LldR regulon
Saccharopolyspora erythraea NRRL 2338, RegPrecise 3

Biological process: Lactate utilization
Effector: L-lactate
Regulator family: GntR/Others
Regulator locus tag: SACE_3508
Regulog: LldR - Frankineae/Propionibacterineae/Pseudonocardiaceae
Regulator type: Transcription factor
Size: 4 genes in 2 operons
Method: comparative genomics reconstruction; positions are relative to the first gene's start codon

Regulated operons:
Operon SACE_3508
  Site: TATGGTCAGACCACA at -67 (score 5.8)
  SACE_3508: Lactate-responsive regulator LldR in Actinobacteria, GntR family
Operon lldE-lldF-lldG
  Site: TGTGGTCTGACCATA at -168 (score 5.8)
  lldE (SACE_3507): L-lactate dehydrogenase, Fe-S oxidoreductase subunit LldE
  lldF (SACE_3506): L-lactate dehydrogenase, Iron-sulfur cluster-binding subunit LldF
  lldG (SACE_3505): L-lactate dehydrogenase, subunit LldG
